MNXR167230: reaction in the MetaNetX namespace

Reaction: malonyl-CoA + (17Z,20Z,23Z,26Z)-dotriacontatetraenoyl-CoA + H(+) = CO2 + 3-oxo-(19Z,22Z,25Z,28Z)-tetratriacontatetraenoyl-CoA + CoA
Mass and charge balanced.
Compounds:
- malonyl-CoA (MNXM1106093; chebi:57384), C24H33N7O19P3S, charge -5, SMILES CC(C)(COP(=O)([O-])OP(=O)([O-])OC[C@H]1O[C@@H](N2C=NC3=C2N=CN=C3N)[C@H](O)[C@@H]1OP(=O)([O-])[O-])[C@@H](O)C(=O)NCCC(=O)NCCSC(=O)CC(=O)[O-]
- (17Z,20Z,23Z,26Z)-dotriacontatetraenoyl-CoA (MNXM145947; chebi:74289), C53H86N7O17P3S, charge -4, SMILES CCCCC/C=C\C/C=C\C/C=C\C/C=C\CCCCCCCCCCCCCCCC(=O)SCCNC(=O)CCNC(=O)[C@H](O)C(C)(C)COP(=O)([O-])OP(=O)([O-])OC[C@H]1O[C@@H](N2C=NC3=C2N=CN=C3N)[C@H](O)[C@@H]1OP(=O)([O-])[O-]
- H(+) (MNXM1; mnx:PROTON), H, charge 1, SMILES [H+]
- CO2 (MNXM13; chebi:16526), CO2, charge 0, SMILES O=C=O
- 3-oxo-(19Z,22Z,25Z,28Z)-tetratriacontatetraenoyl-CoA (MNXM146097; chebi:74290), C55H88N7O18P3S, charge -4, SMILES CCCCC/C=C\C/C=C\C/C=C\C/C=C\CCCCCCCCCCCCCCCC(=O)CC(=O)SCCNC(=O)CCNC(=O)[C@H](O)C(C)(C)COP(=O)([O-])OP(=O)([O-])OC[C@H]1O[C@@H](N2C=NC3=C2N=CN=C3N)[C@H](O)[C@@H]1OP(=O)([O-])[O-]
- CoA (MNXM727276; chebi:57287), C21H32N7O16P3S, charge -4, SMILES CC(C)(COP(=O)([O-])OP(=O)([O-])OC[C@H]1O[C@@H](N2C=NC3=C2N=CN=C3N)[C@H](O)[C@@H]1OP(=O)([O-])[O-])[C@@H](O)C(=O)NCCC(=O)NCCS

The same reaction in each source database:
- Rhea 36919: (17Z,20Z,23Z,26Z)-dotriacontatetraenoyl-CoA + malonyl-CoA + H(+) = 3-oxo-(19Z,22Z,25Z,28Z)-tetratriacontatetraenoyl-CoA + CO2 + CoA
